Pathway: beta-carotene biosynthesis
Organism: Arabidopsis thaliana (Mouse-ear cress)

Class: Carotenoid biosynthesis

Member: Lycopene beta cyclase, chloroplastic, gene LCY1 (At3g10230), UniProt Q38933, EC 5.5.1.19
  a carotenoid psi-end derivative = a carotenoid beta-end derivative [RHEA:55620] PMID:8837512
  Location: Plastid, chloroplast
  Function: Involved in carotenoid biosynthesis. Catalyzes the double cyclization reaction which converts lycopene to beta-carotene and neurosporene to beta-zeacarotene (PubMed:8837512). Major lycopene beta-cyclase that does not seem to be involved in neoxanthin synthesis (PubMed:19549928). Involved in salt tolerance improvement by increasing synthesis of carotenoids, which impairs reactive oxygen species (ROS) and protects the photosynthetic system under salt stress (PubMed:21471119).
  Evidence for the pathway: curator inference
